A human gene variant entry

[Variations]
  mutations; OmimVar: 300644

[Networks]
  Sphingolipid degradation (nt06014)
  Lysosome (nt06551)

[Diseases]
  Fabry disease (H00125)

[Drugs that target it]
  Agalsidase alfa: D02784<JP>
  Agalsidase beta: D03228<JP/US>
  Pegunigalsidase alfa: D11685<US>

This variant is GLA deficiency.
KEGG variant 2717v1, Homo sapiens
Type: 
Gene: GLA  alpha-galactosidase A isoform b precursor

[References]
  Eng CM et al. Nature and frequency of mutations in the alpha-galactosidase A gene that cause Fabry disease. Am J Hum Genet 53:1186-97 (1993) PMID:7504405
